Reaction: alpha-D-Glucose 1-phosphate + (1,4-alpha-D-Glucosyl)n <-> Phosphate + (1,4-alpha-D-Glucosyl)n (SABIO-RK)

Escherichia coli: phosphorylase (EC 2.4.1.1). Source: Purification and characterisation of an alpha-glucan phosphorylase from the thermophilic bacterium Thermus thermophilus (PMID 8706700).
  alpha-D-Glucose 1-phosphate + (1,4-alpha-D-Glucosyl)n => Phosphate + (1,4-alpha-D-Glucosyl)n; inhibited by alpha-D-Glucose 1-methylenephosphonate; 30 °C; Ki(alpha-D-Glucose 1-methylenephosphonate) 0.0004 ± 3e-05 M
  alpha-D-Glucose 1-phosphate + (1,4-alpha-D-Glucosyl)n => Phosphate + (1,4-alpha-D-Glucosyl)n; inhibited by D-Aldonolactone; 30 °C; Ki(D-Aldonolactone) 0.0009 ± 0.0002 M
  (1,4-alpha-D-Glucosyl)n + Phosphate => alpha-D-Glucose 1-phosphate + (1,4-alpha-D-Glucosyl)n; inhibited by Arsenate; 30 °C; concentration(Arsenate) 0 to 0.1 M, Ki(Arsenate) 0.0005 ± 6e-05 M
Thermus thermophilus: phosphorylase (EC 2.4.1.1). Source: Purification and characterisation of an alpha-glucan phosphorylase from the thermophilic bacterium Thermus thermophilus (PMID 8706700).
  alpha-D-Glucose 1-phosphate + (1,4-alpha-D-Glucosyl)n => Phosphate + (1,4-alpha-D-Glucosyl)n; inhibited by alpha-D-Glucose 1-methylenephosphonate; 70 °C; Ki(alpha-D-Glucose 1-methylenephosphonate) 0.0001 ± 1e-05 M
  alpha-D-Glucose 1-phosphate + (1,4-alpha-D-Glucosyl)n => Phosphate + (1,4-alpha-D-Glucosyl)n; inhibited by D-Aldonolactone; 70 °C; Ki(D-Aldonolactone) 0.0033 ± 0.0003 M
  (1,4-alpha-D-Glucosyl)n + Phosphate => (1,4-alpha-D-Glucosyl)n + alpha-D-Glucose 1-phosphate; inhibited by Arsenate; 70 °C; Ki(Arsenate) 0.0041 ± 0.0003 M